EC 3.6.3.27: phosphate-transporting ATPase (BRENDA)
Reaction: ATP + H2O + phosphate/out = ADP + phosphate + phosphate/in
Class: Hydrolases > Acting on acid anhydrides > Acting on acid anhydrides to catalyse transmembrane movement of substances
Synonyms: ABC phosphate transport receptor, ABC phosphate transporter, ABC-type phosphate transporter, anion transporter 1, ANTR1, AtPHT1;1, AtPHT1;2, AtPHT1;4, AtPT1, GlpT, Glvr-1, GmPT1, GmPT2, high affinity phosphate transporter, high affinity phosphate-binding protein, high affinity Pi transporter, high-affinity ABC-type phosphate transporter, high-affinity phosphate ABC-transporter, high-affinity phosphate transporter, high-affinity phosphate transporter Pho84p, high-affinity Pi transporter, HvPHT1,6, HvPHT1;1, HvPHT1;6, inorganic phosphate transporter, LePT1, low-affinity phosphate transporter, low-affinity phosphate transporter Pho87p, low-affinity phosphate transporter Pho90p, low-affinity phosphate transporter Pho91p, More, MPT3, mTPT1, MtPT4, mycorrhiza-specific phosphate transporter, Na+-dependent inorganic phosphate transporter, Na+-dependent Pi transporter, Na+-Pi transporter, NaPi-2a, NPT1, Npt2a, OsPht1;1, OsPT1, OsPT4, OsPT6, OsPT8, PBP-1, Phn, Pho84, Pho84p, Pho87, Pho90, phosphate ABC transporter, phosphate specific transporter, phosphate transporter, phosphate transporter 1, phosphate transporter 2, phosphate transporter 3, PHOSPHATE TRANSPORTER 4;1, phosphate transporter PHT4;1, phosphate transporter1, phosphate-bound PstS-1, phosphate-specific ABC transporter, phosphate-specific transport substrate binding protein-1, phosphate-specific transport system, phosphate-specific transporter, PHT1, Pht1 Pi transporter, PHT1 transporter, PHT1;1, PHT1;10, Pht1;3, Pht1;4, Pht1;5, PHT1;8, Pht1;8 transporter, PHT1;9, Pht1;9 transporter, PHT4;1, PHT4;2, Pi transporter, PiPT, Pit, Pit phosphate transporter, PiT-1, PiT-2, Pit1, Pit2, plastid-localized Pi transporter, Pst, PstA permease, PstB, PstS, PstSCAB, PT1, PT10, PT12, PT13, PT2, PT3, PT4, PT5, PT6, PT8, PT9, Ram-1, SLC17A1, SLC20A1, sodium-dependent phosphate cotransporter, sodium-dependent phosphate transporter 2a, sodium-dependent Pi transporter, StPT2, symbiosis-specific phosphate transporter, TaPHT1.2, thylakoid phosphate transporter, type 1 sodium-dependent phosphate transporter (SLC17A1 protein), type III Pi transporter, type III sodium-dependent phosphate cotransporter, UhpT, YjbB